RUMGNA_00848 regulon
Clostridiales bacterium 1_7_47_FAA, RegPrecise 3

Biological process: Multidrug resistance; Multidrug efflux
Regulator family: GntR/Others
Regulator locus tag: Cbac1_010100016778
Regulog: RUMGNA_00848 - Clostridia-3
Regulator type: Transcription factor
Size: 3 genes in 1 operons
Method: comparative genomics reconstruction; positions are relative to the first gene's start codon

Regulated operons:
- RUMGNA_00848-BH0652-BH0653. Sites: CCACATCCCATGTTATATTGTATATATACGATATATACA at -106 (score 5.1); ATGTTATATTGTATATATACGATATATACATTATAACCA at -97 (score 7.5). Genes: RUMGNA_00848 (Cbac1_010100016778): Transcriptional regulator, GntR family; BH0652 (Cbac1_010100016773): ABC-type multidrug transport system, ATPase component; BH0653 (Cbac1_010100016768): ABC-type multidrug transport system, permease component.
